Oxycodone hydrochloride
KEGG compound C08026

## Properties
Formula: C18H21NO4. HCl
Exact mass: 351.1237
Mol weight: 351.82

## Comment
Same as: D00847

## Cross-references
CAS: 124-90-3
PubChem: 10226
NIKKAJI: J281.239H
